sodium thiophosphate (cpd30723) in ModelSEED biochemistry

Formed in:
- sodium thiophosphate [inside] <=> sodium thiophosphate [outside] (rxn39191)